2-hydroxyquinoline
Oryctolagus cuniculus, Comparative Toxicogenomics Database, MeSH C107724

Interactions in context:
- 2-hydroxyquinoline inhibits the reaction [PON1 protein results in increased hydrolysis of Isoflurophate] (PMID 21382471)
- 2-hydroxyquinoline inhibits the reaction [PON1 protein results in increased hydrolysis of Paraoxon] (PMID 21382471)
